An enzyme

The enzyme described above: Transferred to 1.1.5.14
EC 1.1.99.11
Class: Oxidoreductases > Acting on the CH-OH group of donors > With unknown physiological acceptors

Comment:
Transferred entry: fructose 5-dehydrogenase, now classified as EC 1.1.5.14, fructose 5-dehydrogenase.

History:
EC 1.1.99.11 created 1972, deleted 2021.
